LMO2-rearrangement to transcriptional repression
KEGG network element N00122, Homo sapiens
Type: Variant

Definition:
(LMO2*+LDB1) == (LYL1+TCF3) =| PTCRA

Steps:
Step 1: (LMO2*+LDB1) forms a complex with (LYL1+TCF3).
Step 2: (LYL1+TCF3) represses expression of PTCRA.

Variants:
* 4005v1 (LMO2*)  LMO2 rearrangement

Genes:
* LMO2; LIM domain only 2 (GeneID 4005)
* LDB1; LIM domain binding 1 (GeneID 8861)
* LYL1; LYL1, basic helix-loop-helix family member (GeneID 4066)
* TCF3; transcription factor 3 (GeneID 6929)
* PTCRA; pre T-cell antigen receptor alpha (GeneID 171558)

Network maps:
* Transcription (cancer) (nt06240)

Diseases:
* T-cell acute lymphoblastic leukemia (H00002)

References:
* Curtis DJ and McCormack MP. The molecular basis of Lmo2-induced T-cell acute lymphoblastic leukemia. Clin Cancer Res 16:5618-23 (2010) doi:10.1158/1078-0432.CCR-10-0440
* Van Vlierberghe P et al. The cryptic chromosomal deletion del(11)(p12p13) as a new activation mechanism of LMO2 in pediatric T-cell acute lymphoblastic leukemia. Blood 108:3520-9 (2006) doi:10.1182/blood-2006-04-019927
